# GFRA2+RET
Organism: Homo sapiens

Ligands in cell-cell communication lists:
- NRTN (Neurturin): listed by CellChatDB (via LIANA), CellChatDB v2, CellPhoneDB (via LIANA), ICELLNET (via LIANA), LIANA consensus, OmniPath ligrecextra; GDNF signalling; secreted signaling; PMID 11544106, 9182803, 9192684
- GDNF (Glial cell line-derived neurotrophic factor): listed by ICELLNET (via LIANA), LIANA consensus